Organism: Pseudomonas aeruginosa PAO1
Location: Extracellular
General function: regulation of transcription, DNA-templated, isoprenoid catabolic process, transcription, DNA-templated, regulation of cellular amino acid metabolic process
Specific function: DNA binding

Protein: regulator of liu genes GnyR; Regulatory gene of gnyRDBHAL cluster, GnyR (liuR, PA2016); also called gnyR